Organism: Arabidopsis thaliana
Source: AGRIS AtRegNet

Activated targets (1):
- PHT1;1 (AT5G43350), phosphate transporter 1;1: direct, PMID 25733771

Repressed targets (1):
- PHO1 (AT3G23430), phosphate 1: direct, PMID 25733771

Regulon: WRKY42 regulon
Regulator gene: AT4G04450, WRKY family transcription factor
